Cochlea
Organism: Homo sapiens
Source: UniProt tissue, tissue

Members (20):
ATP6V1B1, BIRC5, CDH23, CEMIP, CHRNA9, COCH, COL4A3, COL4A4, DIAPH1, GREB1L, GSDME, KCTD12, MTO1, MYO3A, MYO6, MYO7A, NINL, OTOR, PCDH15, USH2A